Pathway figure: Complement system
Paper: Therapeutic Lessons to be Learned From the Role of Complement Regulators as Double-Edged Sword in Health and Disease. Esther C. W. de Boer, et al. Front Immunol. 2020;11:578069. PMC7758290, F1
Candidate Homo sapiens genes, from OCR of the figure and alias matching: C1S, C2, CR1, CD55, FH, CD46, C5, CD59, CLU

Caption: The complement system. Three pathways can lead to complement activation: the classical pathway (CP), the lectin pathway (LP) and the alternative pathway (AP). Activation of the CP (left) starts with binding of C1q to target cells, often via antibodies. Binding of C1q leads to cleavage of C1r, which in turn cleaves C1s. The proteolytic activity of C1s results in the cleavage of C2 and C4. These components form the C3 convertase of the CP, C4bC2a. Activation of the LP (middle) starts with the binding of MBL or ficolins to carbohydrate structures on target cell surfaces. As a result, the proteases of the LP, MASPs, cleave C2 and C4, also leading to the formation of C4bC2a. The AP pathway (right) is activated by spontaneous hydrolysis of C3, which leads to the formation of C3(H2O), or by C3b from the CP or LP. After assembly of C3b, FB binds to C3b or C3(H2O) and is cleaved by protease FD. This results in the formation of the C3 convertases of the AP, C3bBb or C3(H2O)Bb. C3 convertases of the CP/LP and the AP cleave C3 into C3b and C3a. Usage of C3b in the AP causes an amplification loop, which can amplify the CP and LP. In addition, C3b deposition leads to formation of two C5 convertases: C4b2aC3b (CP/LP) or C3b2Bb (AP). C5 convertases cleave C5 in C5a and C5b. C5b is used for the formation of the MAC which is formed after assembly of C6, C7, C8 and multiple C9 molecules (C9x). The MAC is inserted into the membrane to induce lysis. C3a and C5a (depicted in red) are anaphylatoxins important for chemotaxis and the initiation of inflammation. Complement components are depicted in bold, scissors indicate cleavage. Complement regulators can be divided in two groups: soluble (depicted in blue) and membrane-bound (depicted in green). These regulators prevent complement activation by targeting the complement pathway in different places, as depicted here. The inactivating breakdown pathways of C3b and C4b respectively by complement regulators are indicated here with a dotted arrow, showing the different breakdown products.
